MNXR174755: monosaccharide-transporting ATPase

Reaction: H(+) (MNXM1) [side 1] + ADP (MNXM40333) [side 1] + keto-D-sorbose (MNXM5703) [side 1] + phosphate (MNXM9) [side 1] = ATP (MNXM3) [side 1] + keto-D-sorbose (MNXM5703) [side 2] + H2O (WATER) [side 1]
Mass and charge balanced. Transport between compartments.
EC numbers: 3.6.3.17 (Transferred entry: 7.5.2.8)

The same reaction in each source database:
- ModelSEED rxn18433 (monosaccharide-transporting ATPase; 3.6.3.17-RXN.ce.metaexp.CPD-9570_CPD-9570; ATP phosphohydrolase (monosaccharide-importing)): H2O [inside] + ATP [inside] + Sorbose [outside] = ADP [inside] + Phosphate [inside] + H+ [inside] + Sorbose [inside]
